Organism: Homo sapiens
Category: Metabolite Pathway / Drug Action

Proteins:
Nuclear factor NF-kappa-B p105 subunit (NFKB1, P19838); Inositol 1,4,5-trisphosphate receptor type 1 (ITPR1, Q14643); Protein kinase C alpha type (PRKCA, P17252); Voltage-dependent P/Q-type calcium channel subunit alpha-1A (CACNA1A, O00555); Voltage-dependent L-type calcium channel subunit beta-1 (CACNB1, Q02641); Voltage-dependent calcium channel subunit alpha-2/delta-2 (CACNA2D2, Q9NY47); Histamine H1 receptor (HRH1, P35367); Phospholipase

Genes in the diagram:
PRKCB, GNAQ, PLCB1

Compounds and other labels in the diagram:
Antigen; Calcium; diacylglycerol; Histamine; Inhibition; Inositol 1,4,5-trisphosphate; Phenindamine; Phosphatidylinositol 4,5-bisphosphate; Protein

Description:
Phenindamine is an H1-antihistamine. H1-antihistamines interfere with the agonist action of histamine at the H1 receptor and are administered to attenuate inflammatory process in order to treat conditions such as allergic rhinitis, allergic conjunctivitis, and urticaria. H1-antihistamines act on H1 receptors in T-cells to inhibit the immune response, in blood vessels to constrict dilated blood vessels, and in smooth muscles of lungs and intestines to relax those muscles. H1-antihistamines interfere with the agonist action of histamine at the H1 receptor and are administered to attenuate inflammatory process in order to treat conditions such as allergic rhinitis, allergic conjunctivitis, and urticaria. Reducing the activity of the NF-κB immune response transcription factor through the phospholipase C and the phosphatidylinositol (PIP2) signalling pathways also decreases antigen presentation and the expression of pro-inflammatory cytokines, cell adhesion molecules, and chemotactic factors. Furthermore, lowering calcium ion concentration leads to increased mast cell stability which reduces further histamine release. First-generation antihistamines readily cross the blood-brain barrier and cause sedation and other adverse central nervous system (CNS) effects (e.g. nervousness and insomnia). Second-generation antihistamines are more selective for H1-receptors of the peripheral nervous system (PNS) and do not cross the blood-brain barrier. Consequently, these newer drugs elicit fewer adverse drug reactions.

References:
PMID 22035879, PMID 7913608, PMID 2174351, PMID 31869110, PMID 11118617, PMID 10760467, PMID 9628581, PMID 7945203, PMID 7852357, PMID 7500840, PMID 11176968, PMID 10049321, PMID 8898206, PMID 1385409, PMID 1309651, PMID 7916667, PMID 9880589, PMID 10766861, PMID 10762351

Pathway: Phenindamine H1-Antihistamine Immune Response Action Pathway (SMP0175090)